Automatic matches of the figure's words to Homo sapiens gene names (unchecked): ATR, ATM, CDK1, STAG1, STAG2, NDC80, APC, BUB3

Caption: KEGG pathway enrichment analysis of upregulated differentially expressed genes in TPC-1 cells cultured under simulated microgravity compared to normal gravity
Paper: Cell cycle and HIF-1 related gene expression alteration in thyroid cell lines under microgravity. JONG-HYUK AHN, et al. Oncol Res. 2025;33(8). PMC12308262, F4
Pathway figure: KEGG pathway enrichment analysis of upregulated differentially expressed genes in TPC-1 cells cultured under simulated microgravity compared to normal gravity
